dermatan 4'-sulfate (cpd43511) in ModelSEED biochemistry

Formed in:
- Chondroitin 4-sulfate <=> dermatan 4'-sulfate (rxn49387)
- 3-phosphoadenylylsulfate + Dermatan <=> Adenosine 3-5-bisphosphate + H+ + dermatan 4'-sulfate (rxn52544)
Consumed in:
- 3-phosphoadenylylsulfate + dermatan 4'-sulfate <=> Adenosine 3-5-bisphosphate + H+ + dermatan 4',6'-bissulfate (rxn53680)